EC 1.1.1.88, hydroxymethylglutaryl-CoA reductase (SABIO-RK enzyme)
Other names: (R)-mevalonate:NAD+ oxidoreductase (CoA-acylating); beta-hydroxy-beta-methylglutaryl coenzyme A reductase; beta-hydroxy-beta-methylglutaryl CoA-reductase; 3-hydroxy-3-methylglutaryl coenzyme A reductase; hydroxymethylglutaryl coenzyme A reductase
Class: Oxidoreductases > Acting on the CH-OH group of donors > With NAD(+) or NADP(+) as acceptor

Reactions measured:
- 2 NAD+ + Coenzyme A + (S)-Mevalonate <-> 2 NADH + H+ + 3-Hydroxy-3-methylglutaryl-CoA
- NAD+ + (R)-Mevalonate <-> NADH + H+ + Mevaldate
- 2 NAD+ + Coenzyme A + Mevalonate <-> 2 NADH + 2 H+ + 3-Hydroxy-3-methylglutaryl-CoA
- NAD+ + Coenzyme A + Mevaldate <-> NADH + H+ + 3-Hydroxy-3-methylglutaryl-CoA
- NADH + H+ + Mevaldate <-> NAD+ + Mevalonate